UDP-alpha-D-galactose:beta-D-glucosyl-(1<->1)-ceramide 4-beta-D-galactosyltransferase
KEGG reaction R03354

## Equation
Glucosylceramide + UDP-alpha-D-galactose <=> Lactosylceramide + UDP

## Compounds
- UDP (C00015, C9H14N2O12P2)
- UDP-alpha-D-galactose (C00052, C15H24N2O17P2)
- Glucosylceramide (C01190, C25H46NO8R)
- Lactosylceramide (C01290, C31H56NO13R)

## Substrate-product pairs
- UDP / UDP-alpha-D-galactose (RC00005)
- Glucosylceramide / Lactosylceramide (RC00049)

## Pathways
- Sphingolipid metabolism (map00600)
- Metabolic pathways (map01100)

## Modules
- Lactosylceramide biosynthesis (M00066)

## Enzymes
- glucosylceramide beta-1,4-galactosyltransferase (EC 2.4.1.274)

## Orthologs
- beta-1,4-galactosyltransferase 6 (B4GALT6, K07553): human B4GALT6
- beta-1,4-galactosyltransferase 5 (B4GALT5, K09905): human B4GALT5

## Comment
- Same as: R06276

## Cross-references
- RHEA: 31498
